T-LGL Survival Network 2011 (SBML model, repository sybila/biodivine-boolean-models) (part 1 of 3)

Publication: PMID 22102804

The blood cancer T cell large granular lymphocyte (T-LGL) leukemia is a chronic disease characterized by a clonal proliferation of cytotoxic T cells. As no curative therapy is yet known for this disease, identification of potential therapeutic targets is of immense importance. In this paper, we perform a comprehensive dynamical and structural analysis of a network model of this disease. By employing a network reduction technique, we identify the stationary states (fixed points) of the system, representing normal and diseased (T-LGL) behavior, and analyze their precursor states (basins of attraction) using an asynchronous Boolean dynamic framework. This analysis identifies the T-LGL states of 54 components of the network, out of which 36 (67%) are corroborated by previous experimental evidence and the rest are novel predictions. We further test and validate one of these newly identified states experimentally. Specifically, we verify the prediction that the node SMAD is over-active in leukemic T-LGL by demonstrating the predominant phosphorylation of the SMAD family members Smad2 and Smad3. Our systematic perturbation analysis using dynamical and structural methods leads to the identification of 19 potential therapeutic targets, 68% of which are corroborated by experimental evidence. The novel therapeutic targets provide valuable guidance for wet-bench experiments. In addition, we successfully identify two new candidates for engineering long-lived T cells necessary for the delivery of virus and cancer vaccines. Overall, this study provides a bird's-eye-view of the avenues available for identification of therapeutic targets for similar diseases through perturbation of the underlying signal transduction network.

Compartments: extracellular; cytosol

Species
- Stimuli [extracellular]: symbol S_14; fixed. External activator in the 2008 T-LGL Survival Signaling Network
- Stimuli2 [extracellular]: symbol S_23; fixed. External activator in the 2008 T-LGL Survival Signaling Network
- IL15 [extracellular]: symbol S_28; fixed. External activator in the 2008 T-LGL Survival Signaling Network
- TAX [extracellular]: symbol S_32; fixed. External activator in the 2008 T-LGL Survival Signaling Network
- PDGF [extracellular]: symbol S_37; fixed. External activator in the 2008 T-LGL Survival Signaling Network
- CD45 [extracellular]: symbol S_53; fixed. Protein Tyrosine Phosphatase, receptor type, C UniProt ID: P08575
- ERK [cytosol]: symbol S_1; initial 0; levels 0-1. From the paper [1]: MAPK1 = mitogen-activated protein kinase 1 UniProt ID: P28482 Gene Name: MAPK1 Gene ID: 5594 MAPK3 = mitogen-activated protein kinase 3
- FasT [cytosol]: symbol S_2; initial 0; levels 0-1. transcript of Fas (TNF receptor superfamily, member 6)
- STAT3 [cytosol]: symbol S_3; initial 0; levels 0-1. signal transducer and activator of transcription 3 (acute-phase response factor) (STAT3) UniProt Accession ID: P40763 Gene Name: STAT3 Gene ID: 6774 signal tra
- IL2 [cytosol]: symbol S_4; initial 0; levels 0-1. Interleukin 2 [Homo sapiens (human)]
- Caspase [cytosol]: symbol S_5; initial 0; levels 0-1. Caspase3, Apoptosis cysteine related peptidase UniProt Accession ID: P42574
- PLCG1 [cytosol]: symbol S_6; initial 0; levels 0-1. Phospholipase C, gamma 1 UniProt Accession ID: Q4LE43
- BID [cytosol]: symbol S_7; initial 0; levels 0-1. BH3 interacting domain death agonist [Homo sapiens (human)] UniProt Accession ID: P55957
- FYN [cytosol]: symbol S_8; initial 0; levels 0-1. FYN oncogene related to SRC, FGR, YES
- FasL [cytosol]: symbol S_9; initial 0; levels 0-1. Fas ligand (TNF superfamily, member 6) UniProt Accession ID: P48023
- Fas [cytosol]: symbol S_10; initial 0; levels 0-1. Fas (TNF receptor superfamily, member 6) Uniprot ID: P25445
- GPCR [cytosol]: symbol S_11; initial 0; levels 0-1. G protein coupled receptors (mouse) UniProt AccessionID: P35413
- RANTES [cytosol]: symbol S_12; initial 0; levels 0-1. CCL5 chemokine (C-C motif) ligand 5 RANTES Overexpression; elevation in patient sera 9 UniProt AccessionID: P13501 CCL3 chemokine (C-C motif) ligand 3 MIP-1-alp
- P27 [cytosol]: symbol S_13; initial 0; levels 0-1. cyclin-dependent kinase inhibitor 2B (CDKN2B) UniProt Accession ID: P42772 cyclin-dependent kinase inhibitor 1A (CDKN1A) UniProt Accession ID: Q6FI05 cyclin-dependent kinase inhibitor 1B (CDKN1B) UniProt
- Proliferation [cytosol]: symbol S_15; initial 0; levels 0-1. Cell Event [1]
- IL2RB [cytosol]: symbol S_16; initial 0; levels 0-1. Formation of the interleukin 2 low affinity receptor complex with interleukin 2 receptor, beta, gamma, also response to interleukin 15 UniProt Accession ID: P14784
- NFKB [cytosol]: symbol S_17; initial 0; levels 0-1. nuclear factor of kappa light polypeptide gene enhancer in B-cells 1 & RELA
- CTLA4 [cytosol]: symbol S_18; initial 0; levels 0-1. cytotoxic T-lymphocyte-associated protein 4 UniProt AccessionID: P16410 Gene Name: CTLA4
- ZAP70 [cytosol]: symbol S_19; initial 0; levels 0-1. zeta-chain (TCR) associated protein kinase 70kDa
- Ceramide [cytosol]: symbol S_20; initial 0; levels 0-1. Ceramide, a small molecule for more info: http://www.ncbi.nlm.nih.gov/mesh/68002518
- IAP [cytosol]: symbol S_21; initial 0; levels 0-1. baculoviral IAP repeat-containing 2 (BIRC2) UniProt Accession ID: Q13490 baculoviral IAP repeat-containing 3 (BIRC3) UniProt Accession ID: Q13489 baculoviral IAP repeat-containing 4 (BIRC4)
- JAK [cytosol]: symbol S_22; initial 0; levels 0-1. Janus kinase 1 (a protein tyrosine kinase) UniProt AccessionID: P23458 Janus kinase 2 (a protein tyrosine kinase) UniProt AccessionI
- MEK [cytosol]: symbol S_24; initial 0; levels 0-1. mitogen-activated protein kinase kinase 1 MAP2K5: UniProt Accession ID: Q13163 MAP2K6: UniProt Accession ID: P52564 MAP2K3: UniProt Accession ID: P467
- GRB2 [cytosol]: symbol S_25; initial 0; levels 0-1. Growth factor receptor-bound protein 2 UniProt ID: P62993 Gene Name: GRB2 Gene ID: 2885
- DISC [cytosol]: symbol S_26; initial 0; levels 0-1. Death inducing signaling complex UniProt AcessionID: O14763 For more info: http://www.ncbi.nlm.nih.gov/mesh/?term=death+inducing+signaling+complex
- TBET [cytosol]: symbol S_27; initial 0; levels 0-1. T-box expressed in T cells T-box 21 (TBX21) UniProt Accession ID: Q9UL17
- IL2RBT [cytosol]: symbol S_29; initial 0; levels 0-1. transcript of interleukin 2 receptor, beta; presence of the interleukin 2 low affinity receptor complex; also response to interleukin 15
- LCK [cytosol]: symbol S_30; initial 0; levels 0-1. lymphocyte specific Src-family protein tyrosine kinase p56lck UniProt ID: P06239 Gene Name: LCK
- TCR [cytosol]: symbol S_31; initial 0; levels 0-1. Zeta-chain (TCR) associated protein kinase 70kDa [Homo sapiens(human)]
- Cytoskeleton_signaling [cytosol]: symbol S_33; initial 0; levels 0-1. Indication of the cellular activities
- SOCS [cytosol]: symbol S_34; initial 0; levels 0-1. Cytokine inducible SH2-containing protein [Homo sapiens (human)]
- PDGFR [cytosol]: symbol S_35; initial 0; levels 0-1. platelet-derived growth factor receptor, alpha polypeptide UniProt AccessionID: P09619
- IFNGT [cytosol]: symbol S_36; initial 0; levels 0-1. transcript of interferon, gamma
- GAP [cytosol]: symbol S_38; initial 0; levels 0-1. GTPase-activating protein 1 (GAP1) [fruit fly] UniProt ID: P48423 Gene Name: gap1
- GZMB [cytosol]: symbol S_39; initial 0; levels 0-1. Granzyme B (granzyme 2, cytotoxic T-lymphocyte-associated serine esterase 1) [Homo sapiens (human)]